Reaction: 2 H(+) + 2 aminomethylphosphonate + 2 glyoxylate = 2 glyphosate + O2
Mass and charge balanced.
Compounds:
- H(+) (MNXM1; mnx:PROTON), H, charge 1, SMILES [H+]
- aminomethylphosphonate (MNXM31427; chebi:133674), CH5NO3P, charge -1, SMILES [H]C([H])([N+]([H])([H])[H])P(=O)([O-])[O-]
- glyoxylate (MNXM69; chebi:36655), C2HO3, charge -1, SMILES O=CC(=O)[O-]
- glyphosate (MNXM55490; chebi:133673), C3H7NO5P, charge -1, SMILES O=C([O-])C[NH2+]CP(=O)([O-])O
- O2 (MNXM735438; chebi:15379), O2, charge 0, SMILES O=O

The same reaction in each source database:
- KEGG: 2 Glyphosate + Oxygen <=> 2 1-Aminomethylphosphonic acid + 2 Glyoxylate
- MetaCyc: 2 glyphosate + dioxygen => 2 (aminomethyl)phosphonate + 2 glyoxylate + 2 H+
- Rhea: 2 glyphosate + O2 = 2 aminomethylphosphonate + 2 glyoxylate + 2 H(+)
- ModelSEED: O2 + 2 Glyphosate = 2 Glyoxalate + 2 AMPA

Names: glyphosate oxidoreductase
EC numbers: 1.5.3.23 (glyphosate oxidoreductase)
Source identifiers: KEGG R11486, MetaCyc RXN-17950, Rhea 50744, ModelSEED rxn44737
MetaNetX MNXR114780
